Ppp1r16b (MGI:MGI:2151841)
Organism: Mus musculus
Type: Gene Ontology causal activity model

Annotated activities:
- Ppp1r16b acts causally upstream of or within establishment of endothelial barrier (occurs in lung) [mutant phenotype: PMID 21907835]